Causal activity model. Organism: Mus musculus.

1. activity of Slco1b2 [mutant phenotype: PMID 24194565]
   is causally upstream of or within step 2 (response to xenobiotic stimulus) [mutant phenotype: PMID 24194565]
2. response to xenobiotic stimulus
   After 6 daily doses of irinotecan, Oatp1a/1b-null mice suffered from increased toxicity. Plasmaexposure of irinotecan and SN-38 was increased 2 to 3-fold after irinotecan dosing (10 mg/kg, i.v.)
3. activity of Slco1a1 [mutant phenotype: PMID 24194565]
   is causally upstream of or within step 4 (response to xenobiotic stimulus) [mutant phenotype: PMID 24194565]
4. response to xenobiotic stimulus
   After 6 daily doses of irinotecan, Oatp1a/1b-null mice suffered from increased toxicity. Plasmaexposure of irinotecan and SN-38 was increased 2 to 3-fold after irinotecan dosing (10 mg/kg, i.v.)
5. activity of Slco1b2 [mutant phenotype: PMID 24194565]
   is causally upstream of or within step 6 (xenobiotic transport) [mutant phenotype: PMID 24194565]
6. xenobiotic transport
   occurs in: plasma [PMID 24194565]
   Plasmaexposure of irinotecan and SN-38 was increased 2 to 3-fold after irinotecan dosing (10 mg/kg, i.v.) impaired hepatic uptake of Irinotecan and SN-38
7. activity of Slco1a1 [mutant phenotype: PMID 24194565]
   is causally upstream of or within step 8 (xenobiotic transport) [mutant phenotype: PMID 24194565]
8. xenobiotic transport
   occurs in: plasma [PMID 24194565]
   Plasmaexposure of irinotecan and SN-38 was increased 2 to 3-fold after irinotecan dosing (10 mg/kg, i.v.) impaired hepatic uptake of Irinotecan and SN-38
9. activity of Slco1b2 [mutant phenotype: PMID 24194565]
   is causally upstream of or within step 10 (gene expression) [mutant phenotype: PMID 24194565]
10. gene expression
   increased levels of carboxylesterase enzymes
11. activity of Slco1a1 [mutant phenotype: PMID 24194565]
   is causally upstream of or within step 12 (gene expression) [mutant phenotype: PMID 24194565]
12. gene expression
   increased levels of carboxylesterase enzymes
13. activity of Slco1b2 [mutant phenotype: PMID 24194565]
   is causally upstream of or within step 14 (xenobiotic metabolic process) [mutant phenotype: PMID 24194565]
14. xenobiotic metabolic process
   occurs in: plasma [PMID 24194565]
   higher conversion of irinotecan to SN-38 in plasma
15. activity of Slco1a1 [mutant phenotype: PMID 24194565]
   is causally upstream of or within step 16 (xenobiotic metabolic process) [mutant phenotype: PMID 24194565]
16. xenobiotic metabolic process
   occurs in: plasma [PMID 24194565]
   higher conversion of irinotecan to SN-38 in plasma

Gene products: Slco1a1, Slco1b2

Model: Slco1b2, Slco1a1 mouse PMID:24194565